Propionyl-CoA catabolism
Phylogenetic analysis of vitamin B12-related metabolism in Mycobacterium tuberculosis. Douglas B. Young, et al. Front Mol Biosci. 2015;2:6. PMC4428469, Figure 6

Propionyl-CoA catabolism. (A) Methylmalonyl-CoA pathway in mycobacteria. (B) Methylcitrate cycle in mycobacteria.

Possible Homo sapiens genes, matched automatically to the figure's text: PLGLB1
